Drug: Oxymetazoline hydrochloride (JAN/USP)
KEGG drug D01022
Also called: Ocuclear (TN); Rhfade (TN); Upneeq (TN)

Properties
Formula: C16H24N2O. HCl
Exact mass: 296.1655
Mol weight: 296.83

Efficacy
Muscle contraction agent, Vasoconstrictor, alpha1-Adrenergic receptor agonist

Targets
ADRA1A

Pathways of the targets
Neuroactive ligand-receptor interaction (hsa04080)
Vascular smooth muscle contraction (hsa04270)

Class
Cardiovascular agent
DG01456  Adrenergic receptor agonist
DG01450  alpha-Adrenergic receptor agonist
DG01448  alpha1-Adrenergic receptor agonist

Classification
Anatomical Therapeutic Chemical (ATC) classification > D DERMATOLOGICALS > D11 OTHER DERMATOLOGICAL PREPARATIONS > D11A OTHER DERMATOLOGICAL PREPARATIONS > D11AX Other dermatologicals > D11AX27 Oxymetazoline
Anatomical Therapeutic Chemical (ATC) classification > R RESPIRATORY SYSTEM > R01 NASAL PREPARATIONS > R01A DECONGESTANTS AND OTHER NASAL PREPARATIONS FOR TOPICAL USE > R01AA Sympathomimetics, plain > R01AA05 Oxymetazoline
Anatomical Therapeutic Chemical (ATC) classification > R RESPIRATORY SYSTEM > R01 NASAL PREPARATIONS > R01A DECONGESTANTS AND OTHER NASAL PREPARATIONS FOR TOPICAL USE > R01AB Sympathomimetics, combinations excl. corticosteroids > R01AB07 Oxymetazoline
Anatomical Therapeutic Chemical (ATC) classification > S SENSORY ORGANS > S01 OPHTHALMOLOGICALS > S01G DECONGESTANTS AND ANTIALLERGICS > S01GA Sympathomimetics used as decongestants > S01GA04 Oxymetazoline
USP drug classification > Dermatological Agents > Acne and Rosacea Agents > Acne and Rosacea Agents, Other > Oxymetazoline
USP drug classification > Ophthalmic Agents > Ophthalmic Agents, Other > Oxymetazoline
Therapeutic category of drugs in Japan > 1  Agents affecting nervous system and sensory organs > 13  Agents affecting sensory organs > 131  Ophthalmic agents > 1319  Others
Classification of Japanese OTC drugs > Agents for otolaryngologic use > 70 Nasal sprays for inflammation
Risk category of Japanese OTC drugs > Second-class OTC drugs > Inorganic and organic chemicals > Oxymetazoline
Drug groups > Cardiovascular agent > DG01456  Adrenergic receptor agonist > DG01450  alpha-Adrenergic receptor agonist > DG01448  alpha1-Adrenergic receptor agonist > DG01029  Oxymetazoline
Target-based classification of drugs > G Protein-coupled receptors > Rhodopsin family > Adrenaline > ADRA1A
New drug approvals in Japan [br08318.html] > Drugs with new active ingredients
Rx-to-OTC switch list in the USA [br08315.html]
Rx-to-OTC switch list in Japan [br08314.html]

Comment
Imidazoline derivative
Therapeutic category: 1319
ATC code: D11AX27 R01AA05 R01AB07 S01GA04
Chemical structure group: DG01029
Product (DG01029): D01022<JP/US>

Cross-references
CAS: 2315-02-8
PubChem: 7848085
ChEBI: 7863
LigandBox: D01022
J-GLOBAL: J533.812C
